MNXR201797: reaction in the MetaNetX namespace

Reaction: L-alanine + CO2 + NH4(+) = N-carbamoyl-L-alanine + 2 H(+) + H2O
Mass and charge balanced.
Compounds:
- L-alanine (MNXM1105732; chebi:57972), C3H7NO2, charge 0, SMILES C[C@H]([NH3+])C(=O)[O-]
- CO2 (MNXM13; chebi:16526), CO2, charge 0, SMILES O=C=O
- NH4(+) (MNXM729302; chebi:28938), H4N, charge 1, SMILES [H][N+]([H])([H])[H]
- N-carbamoyl-L-alanine (MNXM1377795; chebi:192535), C4H7N2O3, charge -1, SMILES C[C@H](NC(N)=O)C(=O)[O-]
- H(+) (MNXM1; mnx:PROTON), H, charge 1, SMILES [H+]
- H2O (WATER; mnx:WATER), H2O, charge 0, SMILES [H]O[H]

The same reaction in each source database:
- Rhea 72827: N-carbamoyl-L-alanine + H2O + 2 H(+) = L-alanine + NH4(+) + CO2
